Automatic matches of the figure's words to Homo sapiens gene names (unchecked): TLR4, CXCL16, CCL5, CGAS

Caption: Mechanisms of radiation-induced cytokine storm and inflammation. Radiation treatment can trigger cytokine storms via 3 different pathways. Radiation treatment induces damage in cancer cells, and damage-associated molecular patterns (DAMPs) released from the cancer cells are sensitized by pattern recognition receptors (PRRs), leading to cytokine storms. These DAMPs can also induce the release of chemokines such as CXCL16 and CCL5, which lead to cytokine storms. When nuclei of cancer cells are damaged, DNA particles can accumulate in the cytosol, and these DNA particles can activate the cGAS pathway, which will induce a DNA-driven immune response via type I interferon (IFN) and ultimately induce cytokine storms. Created in BioRender. Sheng, Y. (2025) https://BioRender.com/x03tud5
Paper: Inflammatory signatures across four photon radiotherapy and proton radiotherapy: mechanisms, mitigation, and quality of life impact. Yuting Sheng, et al. Explor Target Antitumor Ther. 2025;6(NA). PMC12394066, F2
Pathway figure: Radiation-induced cytokine storm and inflammation
